methylglutaconyl-CoA hydratase (EC 4.2.1.18): catalytic mechanism

AU binding protein/enoyl-coA hydratase (AUH) is from Homo sapiens. It binds to AUUU repeats in RNA and also weakly catalyses the hydration of 2-trans-enoyl-coenzyme A (enoyl-coA). The hydration of enoyl-coA is necessary for the break-down of fatty acids. [PMID:12655555]. This entry represents the 3-hydroxy-3-methylglutaconyl- CoA dehydratase activity. It is a member of the crotonase superfamily.
Reference protein: Methylglutaconyl-CoA hydratase, mitochondrial, AUH (Q13825) of Homo sapiens (Human)
Reaction: trans-3-methylglutaconyl-CoA(5-) (CHEBI:57346) + water (CHEBI:15377) => (3S)-3-hydroxy-3-methylglutaryl-CoA(5-) (CHEBI:43074)

Catalytic residues:
- Glu209 (Glu209 in PDB 1hzd chain A, CATH 3.90.226.10): hydrogen bond acceptor, hydrogen bond donor, proton acceptor, proton donor
- Gly186 (Gly186 in PDB 1hzd chain A, CATH 3.90.226.10), main-N: electrostatic stabiliser, hydrogen bond donor
- Ala141 (Ala141 in PDB 1hzd chain A, CATH 3.90.226.10), main-N: electrostatic stabiliser, hydrogen bond donor
- Glu189 (Glu189 in PDB 1hzd chain A, CATH 3.90.226.10): hydrogen bond acceptor

Mechanism proposal 1 (rating 3 of 3): The substrate is activated by the polarisation of the enone pi-system through a strong hydrogen bond between the backbone amide of Gly186 and the thioester carbonyl of the bound enoyl-CoA. Glu189 acts as a general base and activates a water molecule for attack on the C3 atom. The C2 atom then accepts a proton from protonated Glu209.
Step 1. Glu209 abstracts a proton from water, with the concomitant attack of the hydroxyl group to C3 in the substrate. This is facilitated by the binding of the thioester oxygen atom to an oxyanion hole formed by the peptide nitrogens of Ala141 and of Gly186.
Step 2. The oxyanion intermediate tautomerises to give product with the help of a proton donated by Glu209
Chemical components: bimolecular nucleophilic addition, intermediate terminated, overall product formed, native state of enzyme regenerated, assisted keto-enol tautomerisation, overall reactant used, intermediate formation, proton transfer
References: Mutations in theAUH gene cause 3-methylglutaconic aciduria type I (PMID:12655555); Biochemical characterization of human 3-methylglutaconyl-CoA hydratase and its role in leucine metabolism (PMID:16640564); Crystal Structure of Human AUH Protein, a Single-Stranded RNA Binding Homolog of Enoyl-CoA Hydratase (PMID:11738050); Role of Glutamate 144 and Glutamate 164 in the Catalytic Mechanism of Enoyl-CoA Hydratase† (PMID:10413528); Enoyl-CoA Hydratase: Reaction, Mechanism, and Inhibition (PMID:12467702); The Structure of LiuC, a 3-Hydroxy-3-Methylglutaconyl CoA Dehydratase Involved in Isovaleryl-CoA Biosynthesis in Myxococcus xanthus, Reveals Insights into Specificity and Catalysis. (PMID:27271456); doi:10.6023/A16100559
